Tamoxifen
Rodentia, Comparative Toxicogenomics Database, MeSH D013629

Effects on cell and tissue processes:
- Tamoxifen results in increased positive regulation of intracellular estrogen receptor signaling pathway, in Uterus (PMID 30192161)
